Pathway figure: Schematic diagram of a plant cell showing regulation of ion homeostasis by various ion transporters
Paper: Insights into genomics of salt stress response in rice. Kundan Kumar, et al. Rice (N Y). 2013;6:27. PMC4883734, Figure 3

Caption: Schematic diagram of a plant cell showing regulation of ion homeostasis by various ion transporters. The salinity stress signal is perceived by receptor(s) or salt sensor(s) probably present at the plasma membrane of the cell. The signal is responsible for activating the SOS pathway, the component of which helps in regulating some of these transporters. The transporters are K+ inward-rectifying channel (OsAKT1), K+/Na+ symporter (OsHKT1), nonselective cation channel (NCC), K+ outward-rectifying channel (OsKCO1), Na+/H+ antiporters (OsSOS1), vacuolar Na+/H+ exchangers (OsNHX1-4), endosomal Na+/H+ exchanger (OsNHX5), H+/Ca+ antiporter (OsCAX1) and vacuolar chloride channel (OsCLC1). Na+ extrusion from plant cells is powered by the electrochemical gradient generated by H+-ATPases, which permits the Na+/H+ antiporters to couple the passive movement of H+ inside along the electrochemical gradient and extrusion of Na+ out of cytosol. ER, endoplasmic reticulum; TGN/EE, trans-Golgi network/early endosome; LE/PVC/MVB, late endosome/pre-vacuolar compartment/multivesicular body; RE, recycling endosome. The stress signal sensed by SOS3 activates SOS2, which activates SOS1, details is given in the text.
